# Detajmium bitartrate (INN)
KEGG drug D07794
Also called: Detajmium bitartrate hydrate; Tachmalcor (TN)

## Properties
* Formula: C27H42N3O3. C4H5O6. H2O
* Exact mass: 623.3418
* Mol weight: 623.73

## Efficacy
* Antiarrhythmic

## Comment
* Ajmaline derivative

## Cross-references
* CAS: 53862-81-0
* PubChem: 96024491
* LigandBox: D07794
